3-hydroxydodecanoic acid
Homo sapiens, Comparative Toxicogenomics Database, MeSH C022145

Effects on cell and tissue processes:
- [shuanghuang shengbai affects fatty acid metabolic process] which affects the abundance of 3-hydroxydodecanoic acid, in Lung, Cell Line, Tumor, Serum (PMID 36933457)
